Organism: Homo sapiens
Category: Metabolite Pathway / Metabolic

## Compounds and other labels in the diagram
Betahistine

Pathway: Betahistine Drug Metabolism Pathway (SMP0145372, PW147040)